Pathway figure: Pathological Mechanisms of Estrogen-Induced Cholestasis: Current Perspectives
Paper: The Pathological Mechanisms of Estrogen-Induced Cholestasis: Current Perspectives. Yue Zu, et al. Front Pharmacol. 2021;12:761255. PMC8606790, F2
Candidate Homo sapiens genes, from OCR of the figure and alias matching: TNF, MAP2K1, MAP2K2, PIK3CA, PIK3CB, PIK3CD, PIK3CG, PIK3R3, PIK3R4, PIK3R5, PIK3R6, PIK3R1, PIK3R2, PRKAR1A, PRKAR1B, PRKAR2A, PRKAR2B, PRKACA, PRKACB, PRKACG, GPER1, IGF1R, AKT1, AKT2, AKT3

Caption: Endocytic internalization of canalicular transporters in EIC. Estrogen can induce the endocytic internalization of canalicular transporters through intracellular signaling cascades, such as PKCs-PI3K/p38 MAPK, GPR30-PKA/TGF1R-PI3K-Akt-MEK1/2-ERK1/2, leading to decreased expression of canalicular transporters and decreased bile flow. Besides, the increased level of hepatic TNFα in EIC may participate in the internalization of transporters by the activation of MEK1/2-ERK1/2 signaling pathway.
